Organism: Fusarium pseudograminearum (strain CS3096) (Wheat and barley crown-rot fungus)

Member: Bifunctional cytokinin biosynthesis protein, gene FCK1, UniProt K3VH30, EC 2.5.1.27, 3.2.2.n1
  dimethylallyl diphosphate + AMP = N(6)-(dimethylallyl)adenosine 5'-phosphate + diphosphate [RHEA:15285] PMID:28802024
  N(6)-(dimethylallyl)adenosine 5'-phosphate + H2O = N(6)-dimethylallyladenine + D-ribose 5-phosphate [RHEA:48560] PMID:28802024
  9-ribosyl-trans-zeatin 5'-phosphate + H2O = trans-zeatin + D-ribose 5-phosphate [RHEA:48564] PMID:28802024
  Function: Bifunctional cytokinin synthesis protein; part of the gene cluster that mediates the biosynthesis of cytokinins such as fusatin, fusatinic acids or 8-oxofusatin, known for their growth promoting and anti-senescence activities toward host plants (PubMed:28802024). FCK1 is a bifunctional enzyme that performs the first steps in the biosynthesis of Fusarium cytokinins (PubMed:28802024). It first condenses adenosine monophosphate (AMP) with dimethylallyl diphosphate (DMAPP) to yield isoprenyl adenosine monophosphate (PubMed:28802024). It then catalyzes the removal of the phosphoribose to produce isopentenylaldehyde (PubMed:28802024). The cytochrome P450 monooxygenase then converts isopentenylaldehyde to trans-zeatin (PubMed:28802024). A condensation step converts trans-zeatin to fusatin which is further modified to produce fusatinic acid (PubMed:28802024). The mechanism for oxidation of fusatin to fusatinic acid remains unknown (PubMed:28802024). 8-oxofusatin could be produced through several pathways, via direct oxygenation of fusatin, or via the 8-oxo-pentenyladenine intermediate which itself must arise from either the prenylation of 8-oxo-AMP by FCK1 and/or oxygenation of isopentenylaldehyde (PubMed:28802024). Both the FCK3 and FCK4 enzymes act downstream of the identified cytokinins to produce yet unidentified compounds (PubMed:28802024).
  Evidence for the pathway: experimental (PMID:28802024)
Member: Cytochrome P450 monooxygenase FCK2, gene FCK2, UniProt P0DPA4, EC 1.-.-.-
  Cofactors: heme
  Location: Membrane; Multi-pass membrane protein
  Function: Cytochrome P450 monooxygenase; part of the gene cluster that mediates the biosynthesis of cytokinins such as fusatin, fusatinic acids or 8-oxofusatin, known for their growth promoting and anti-senescence activities toward host plants (PubMed:28802024). FCK1 is a bifunctional enzyme that performs the first steps in the biosynthesis of Fusarium cytokinins (PubMed:28802024). It first condenses adenosine monophosphate (AMP) with dimethylallyl diphosphate (DMAPP) to yield isoprenyl adenosine monophosphate (PubMed:28802024). It then catalyzes the removal of the phosphoribose to produce isopentenylaldehyde (PubMed:28802024). The cytochrome P450 monooxygenase then converts isopentenylaldehyde to trans-zeatin (PubMed:28802024). A condensation step converts trans-zeatin to fusatin which is further modified to produce fusatinic acid (PubMed:28802024). The mechanism for oxidation of fusatin to fusatinic acid remains unknown (PubMed:28802024). 8-oxofusatin could be produced through several pathways, via direct oxygenation of fusatin, or via the 8-oxo-pentenyladenine intermediate which itself must arise from either the prenylation of 8-oxo-AMP by FCK1 and/or oxygenation of isopentenylaldehyde (PubMed:28802024). Both the FCK3 and FCK4 enzymes act downstream of the identified cytokinins to produce yet unidentified compounds (PubMed:28802024).
  Evidence for the pathway: experimental (PMID:28802024)
Member: Probable glycosyltransferase FCK3, gene FCK3, UniProt K3VJJ1, EC 2.4.1.-
  Function: Probable glycosyl transferase; part of the gene cluster that mediates the biosynthesis of cytokinins such as fusatin, fusatinic acids or 8-oxofusatin, known for their growth promoting and anti-senescence activities toward host plants (PubMed:28802024). FCK1 is a bifunctional enzyme that performs the first steps in the biosynthesis of Fusarium cytokinins (PubMed:28802024). It first condenses adenosine monophosphate (AMP) with dimethylallyl diphosphate (DMAPP) to yield isoprenyl adenosine monophosphate (PubMed:28802024). It then catalyzes the removal of the phosphoribose to produce isopentenylaldehyde (PubMed:28802024). The cytochrome P450 monooxygenase then converts isopentenylaldehyde to trans-zeatin (PubMed:28802024). A condensation step converts trans-zeatin to fusatin which is further modified to produce fusatinic acid (PubMed:28802024). The mechanism for oxidation of fusatin to fusatinic acid remains unknown (PubMed:28802024). 8-oxofusatin could be produced through several pathways, via direct oxygenation of fusatin, or via the 8-oxo-pentenyladenine intermediate which itself must arise from either the prenylation of 8-oxo-AMP by FCK1 and/or oxygenation of isopentenylaldehyde (PubMed:28802024). Both the FCK3 and FCK4 enzymes act downstream of the identified cytokinins to produce yet unidentified compounds (PubMed:28802024).
  Evidence for the pathway: experimental (PMID:28802024)
Member: Probable alcohol acetyltransferase FCK4, gene FCK4, UniProt P0DPA5, EC 2.3.1.-
  Function: Probable alcohol acetyltransferase; part of the gene cluster that mediates the biosynthesis of cytokinins such as fusatin, fusatinic acids or 8-oxofusatin, known for their growth promoting and anti-senescence activities toward host plants (PubMed:28802024). FCK1 is a bifunctional enzyme that performs the first steps in the biosynthesis of Fusarium cytokinins (PubMed:28802024). It first condenses adenosine monophosphate (AMP) with dimethylallyl diphosphate (DMAPP) to yield isoprenyl adenosine monophosphate (PubMed:28802024). It then catalyzes the removal of the phosphoribose to produce isopentenylaldehyde (PubMed:28802024). The cytochrome P450 monooxygenase then converts isopentenylaldehyde to trans-zeatin (PubMed:28802024). A condensation step converts trans-zeatin to fusatin which is further modified to produce fusatinic acid (PubMed:28802024). The mechanism for oxidation of fusatin to fusatinic acid remains unknown (PubMed:28802024). 8-oxofusatin could be produced through several pathways, via direct oxygenation of fusatin, or via the 8-oxo-pentenyladenine intermediate which itself must arise from either the prenylation of 8-oxo-AMP by FCK1 and/or oxygenation of isopentenylaldehyde (PubMed:28802024). Both the FCK3 and FCK4 enzymes act downstream of the identified cytokinins to produce yet unidentified compounds (PubMed:28802024).
  Evidence for the pathway: experimental (PMID:28802024)
Member: Acyl-CoA ligase FPSE_09184, gene FPSE_09184, UniProt K3VAW3, EC 6.2.1.-
  Function: Acyl-CoA ligase; part of the gene cluster that mediates the biosynthesis of the lipopeptides W493 A and B (PubMed:25412204). W493 A and B consist of six amino acid residues D-allo-thr, L-Ala, D-Ala, L-Gln, D-Tyr, and L-Val/L-Ile linked to a 3-hydroxy-4-methyltetradecanoic acid polyketide chain (PubMed:25412204). The biosynthesis starts with formation of the linear polyketide chain by the highly reducing polyketide synthase PKS40 (PubMed:25412204). The gene cluster contains a putative acyl-CoA ligase (FPSE_09184) for formation of a CoA thioester polyketide. The thiol bond could be hydrolyzed by the putative thioesterase (FPSE_09186) and then accepted by the first T domain in module 1 of NRPS32 (PubMed:25412204). The second T domain is responsible for accepting a threonine, which is adenylated by the A domain and epimerized to the D-allo-threonine formed by the E domain. The five successive modules incorporate Ala, Ala, Gln, Tyr, and Val/Ile into the final product, which is released by cyclization (PubMed:25412204).
  Evidence for the pathway: curator inference (PMID:25412204)
Member: Thioesterase FPSE_09186, gene FPSE_09186, UniProt K3UFY2, EC 3.1.-.-
  Function: Thioesterase; part of the gene cluster that mediates the biosynthesis of the lipopeptides W493 A and B (PubMed:25412204). W493 A and B consist of six amino acid residues D-allo-thr, L-Ala, D-Ala, L-Gln, D-Tyr, and L-Val/L-Ile linked to a 3-hydroxy-4-methyltetradecanoic acid polyketide chain (PubMed:25412204). The biosynthesis starts with formation of the linear polyketide chain by the highly reducing polyketide synthase PKS40 (PubMed:25412204). The gene cluster contains a putative acyl-CoA ligase (FPSE_09184) for formation of a CoA thioester polyketide. The thiol bond could be hydrolyzed by the putative thioesterase (FPSE_09186) and then accepted by the first T domain in module 1 of NRPS32 (PubMed:25412204). The second T domain is responsible for accepting a threonine, which is adenylated by the A domain and epimerized to the D-allo-threonine formed by the E domain. The five successive modules incorporate Ala, Ala, Gln, Tyr, and Val/Ile into the final product, which is released by cyclization (PubMed:25412204).
  Evidence for the pathway: curator inference (PMID:25412204)
Member: Nonribosomal peptide synthetase 32, gene NRPS32, UniProt K3VDP2, EC 6.3.2.-
  Function: Nonribosomal peptide synthetase; part of the gene cluster that mediates the biosynthesis of the lipopeptides W493 A and B (PubMed:25412204). W493 A and B consist of six amino acid residues D-allo-thr, L-Ala, D-Ala, L-Gln, D-Tyr, and L-Val/L-Ile linked to a 3-hydroxy-4-methyltetradecanoic acid polyketide chain (PubMed:25412204). The biosynthesis starts with formation of the linear polyketide chain by the highly reducing polyketide synthase PKS40 (PubMed:25412204). The gene cluster contains a putative acyl-CoA ligase (FPSE_09184) for formation of a CoA thioester polyketide. The thiol bond could be hydrolyzed by the putative thioesterase (FPSE_09186) and then accepted by the first T domain in module 1 of NRPS32 (PubMed:25412204). The second T domain is responsible for accepting a threonine, which is adenylated by the A domain and epimerized to the D-allo-threonine formed by the E domain. The five successive modules incorporate Ala, Ala, Gln, Tyr, and Val/Ile into the final product, which is released by cyclization (PubMed:25412204).
  Evidence for the pathway: curator inference (PMID:25412204)
Member: Highly reducing polyketide synthase 40, gene PKS40, UniProt K3VA96, EC 2.3.1.-
  Function: Highly reducing polyketide synthase; part of the gene cluster that mediates the biosynthesis of the lipopeptides W493 A and B (PubMed:25412204). W493 A and B consist of six amino acid residues D-allo-thr, L-Ala, D-Ala, L-Gln, D-Tyr, and L-Val/L-Ile linked to a 3-hydroxy-4-methyltetradecanoic acid polyketide chain (PubMed:25412204). The biosynthesis starts with formation of the linear polyketide chain by the highly reducing polyketide synthase PKS40 (PubMed:25412204). The gene cluster contains a putative acyl-CoA ligase (FPSE_09184) for formation of a CoA thioester polyketide. The thiol bond could be hydrolyzed by the putative thioesterase (FPSE_09186) and then accepted by the first T domain in module 1 of NRPS32 (PubMed:25412204). The second T domain is responsible for accepting a threonine, which is adenylated by the A domain and epimerized to the D-allo-threonine formed by the E domain. The five successive modules incorporate Ala, Ala, Gln, Tyr, and Val/Ile into the final product, which is released by cyclization (PubMed:25412204).
  Evidence for the pathway: experimental (PMID:25412204)

Pathway: Secondary metabolite biosynthesis in Fusarium pseudograminearum (strain CS3096) (Wheat and barley crown-rot fungus).
